vitamin B12 ABC transporter

Organism: Escherichia coli K-12

Subunits
Vitamin B12 import ATP-binding protein BtuD (btuD, UniProt P06611), 2 copies, EC 3.6.3.33. Involved in nucleotide binding. Part of the ABC transporter complex BtuCDF involved in vitamin B12 import. Responsible for energy coupling to the transport system.
Vitamin B12 import system permease protein BtuC (btuC, UniProt B1XG18), 2 copies. Involved in cobalamin transport. Part of the ABC transporter complex BtuCDF involved in vitamin B12 import. Involved in the translocation of the substrate across the membrane.
Vitamin B12-binding protein (btuF, UniProt P37028). Involved in binding. Part of the ABC transporter complex BtuCDF involved in vitamin B12 import. Binds vitamin B12 and delivers it to the periplasmic surface of BtuC.

Transport
Cobinamide [Periplasmic Space] + Adenosine triphosphate [Cytosol] + Water [Cytosol] => Adenosine diphosphate [Cytosol] + Phosphate [Cytosol] + Hydrogen Ion [Cytosol] + Cobinamide [Cytosol]; enzyme in Inner Membrane
Cyanocobalamin [Periplasmic Space] + Adenosine triphosphate [Cytosol] + Water [Cytosol] => Adenosine diphosphate [Cytosol] + Phosphate [Cytosol] + Hydrogen Ion [Cytosol] + Cyanocobalamin [Cytosol]; enzyme in Inner Membrane